PARP15 (Homo sapiens): relations recorded in HumanCyc
The pairs below are inferred automatically from reactions and complexes. Any citations are for those, not for the pair itself.

PARP15 catalyses a step that precedes the step catalysed by NAMPT [PMID 16783377]; NNMT.
PARP15 controls production of nicotinamide.